Curated chemical-gene interactions, Comparative Toxicogenomics Database
Organism: Homo sapiens

The compound results in decreased expression of protein:
- ACSL4, ANLN, ATP5MG, BCKDHA, COX4I1, COX5A, DDX5, DUT, ECHS1, ELAC2, ETFA, FDX1, GYG1, H1-4, HADHA, HAT1, HSPD1, ITSN2, KPNA2, MCM2, MINDY1, MRPL14, MRPL15, MRPL24, MRPL37, MRPL47, OAT, PCLAF, PLK1, RAD18, RRM1, SDE2, SOX2, SQOR, TANGO6, TARS2, TK1, TNRC6A, TOMM20, UBE2C, UBE2S, VDAC1, WDR59, XRCC1 (PMID 29938581)

The compound results in increased expression of protein:
- APP, ASNS, BNIP3, BNIP3L, CADPS2, CDKN1A, CLU, CYCS, FGF2, GAMT, GBE1, GDF15, HK2, HLA-A, HMOX1, HSPA1A, IRS2, KDM3A, MAN2C1, MTM1, NAMPT, NDRG1, PCK2, PPAN, PRDX4, RPLP1, RPS27A, RRAD, SLC2A1, SLC2A11, SLC3A2, SNRPE, SPHK2, SQSTM1, TICAM2, TPP1, TRA2B, TXN, YBX1 (PMID 29938581)

The compound results in increased expression of mRNA:
- BNIP3, BNIP3L, SQSTM1 (PMID 29938581)

The compound results in increased expression of protein modified form:
- MAP1LC3B (PMID 29938581)

Interactions in context:
- ATG5 protein affects the reaction [bafilomycin A1 promotes the reaction [the compound results in increased expression of MAP1LC3B protein modified form]] (PMID 29938581)
- ATG5 protein affects the reaction [the compound results in decreased expression of COX4I1 protein] (PMID 29938581)
- ATG5 protein affects the reaction [the compound results in decreased expression of HSPD1 protein] (PMID 29938581)
- ATG5 protein affects the reaction [the compound results in decreased expression of TOMM20 protein] (PMID 29938581)
- ATG5 protein affects the reaction [the compound results in decreased expression of VDAC1 protein] (PMID 29938581)
- bafilomycin A1 promotes the reaction [the compound results in increased expression of MAP1LC3B protein modified form] (PMID 29938581)

Effects on cell and tissue processes:
- the compound results in increased autolysosome, in Brain, Cell Line, Tumor (PMID 29938581)
- the compound results in increased autophagy, in Brain, Cell Line, Tumor (PMID 29938581)
- ATG5 protein affects the reaction [the compound results in increased cell death], in Brain, Cell Line, Tumor (PMID 29938581)
- BNIP3L protein affects the reaction [BNIP3 protein affects the reaction [the compound results in increased cell death]], in Brain, Cell Line, Tumor (PMID 29938581)
- BNIP3L protein affects the reaction [the compound results in increased cell death], in Brain, Cell Line, Tumor (PMID 29938581)
- BNIP3 protein affects the reaction [BNIP3L protein affects the reaction [the compound results in increased cell death]], in Brain, Cell Line, Tumor (PMID 29938581)
- BNIP3 protein affects the reaction [the compound results in increased cell death], in Brain, Cell Line, Tumor (PMID 29938581)
- the compound results in increased cell death, in Brain, Cell Line, Tumor (PMID 29938581)
- HMOX1 protein affects the reaction [the compound results in increased cell death], in Brain, Cell Line, Tumor (PMID 29938581)
- the compound results in increased engulfment of target by autophagosome, in Brain, Cell Line, Tumor (PMID 29938581)
- the compound results in increased mitochondrial depolarization, in Brain, Cell Line, Tumor, Mitochondria (PMID 29938581)
- the compound results in decreased mitochondrial DNA replication, in Brain, Cell Line, Tumor (PMID 29938581)
- ATG5 protein affects the reaction [[the compound results in increased mitophagy] which results in decreased uptake of mitotracker green FM], in Brain, Cell Line, Tumor (PMID 29938581)
- bafilomycin A1 inhibits the reaction [[the compound results in increased mitophagy] which results in decreased uptake of mitotracker green FM], in Brain, Cell Line, Tumor (PMID 29938581)
- BNIP3L protein affects the reaction [BNIP3 protein affects the reaction [[the compound results in increased mitophagy] which results in decreased uptake of mitotracker green FM]], in Brain, Cell Line, Tumor (PMID 29938581)
- BNIP3L protein affects the reaction [[the compound results in increased mitophagy] which results in decreased uptake of mitotracker green FM], in Brain, Cell Line, Tumor (PMID 29938581)
- BNIP3 protein affects the reaction [BNIP3L protein affects the reaction [[the compound results in increased mitophagy] which results in decreased uptake of mitotracker green FM]], in Brain, Cell Line, Tumor (PMID 29938581)
- BNIP3 protein affects the reaction [[the compound results in increased mitophagy] which results in decreased uptake of mitotracker green FM], in Brain, Cell Line, Tumor (PMID 29938581)
- Chloroquine inhibits the reaction [[the compound results in increased mitophagy] which results in decreased uptake of mitotracker green FM], in Brain, Cell Line, Tumor (PMID 29938581)
- the compound results in increased mitophagy, in Brain, Cell Line, Tumor (PMID 29938581)
- [the compound results in increased mitophagy] which results in decreased uptake of mitotracker green FM, in Brain, Cell Line, Tumor (PMID 29938581)
- HMOX1 protein affects the reaction [[the compound results in increased mitophagy] which results in decreased uptake of mitotracker green FM], in Brain, Cell Line, Tumor (PMID 29938581)
- Wortmannin inhibits the reaction [[the compound results in increased mitophagy] which results in decreased uptake of mitotracker green FM], in Brain, Cell Line, Tumor (PMID 29938581)

Compound: gossypol acetic acid (MeSH C028178)
